Regulon: His_leader regulon
Species: Shewanella halifaxensis HAW-EB4
Database: RegPrecise 3
Biological process: Histidine biosynthesis
Regulator family: RF00514
Regulog: His_leader - Shewanellaceae
Regulator type: RNA regulatory element
Size: 8 genes in 1 operons
Method: comparative genomics reconstruction; positions are relative to the first gene's start codon

Regulated operons:
Operon hisG-hisD-hisC-hisB-hisH-hisA-hisF-hisI
  Element: TGCATCATCATCACC... at -177 (score 58)
  hisG (Shal_1824): ATP phosphoribosyltransferase (EC 2.4.2.17)
  hisD (Shal_1823): Histidinol dehydrogenase (EC 1.1.1.23)
  hisC (Shal_1822): Histidinol-phosphate aminotransferase (EC 2.6.1.9)
  hisB (Shal_1821): Histidinol-phosphatase (EC 3.1.3.15) / Imidazoleglycerol-phosphate dehydratase (EC 4.2.1.19)
  hisH (Shal_1820): Imidazole glycerol phosphate synthase amidotransferase subunit (EC 2.4.2.-)
  hisA (Shal_1819): Phosphoribosylformimino-5-aminoimidazole carboxamide ribotide isomerase (EC 5.3.1.16)
  hisF (Shal_1818): Imidazole glycerol phosphate synthase cyclase subunit (EC 4.1.3.-)
  hisI (Shal_1817): Phosphoribosyl-AMP cyclohydrolase (EC 3.5.4.19) / Phosphoribosyl-ATP pyrophosphatase (EC 3.6.1.31)
